Relations of Homo sapiens SMAD3 in Comparative Toxicogenomics Database, through Pathway Commons
Gene-to-gene relations here were derived automatically, often by joining two papers through a shared chemical. They need not mean that one gene acts on the other.

SMAD3 catalyses a step that precedes the step catalysed by ABCC5 [PMID 23978416]; AGT [PMID 28235592]; AKR1C2 [PMID 11158055]; AKR1C3 [PMID 19010312, 20036328, 25463305]; AKR1C4 [PMID 11158055]; AKR1D1 [PMID 18624455]; CFTR [PMID 23978416]; CGA [PMID 18401014, 19228890, 19603415, 20610540, 25016925, 29366778 and 2 more]; CXCL8 [PMID 15780010]; FSHB [PMID 15967414, 16837613, 17954979, 19228890, 20660033, 23254195 and 1 more]; INHBA [PMID 20660033]; LHB [PMID 15525572, 15967414, 16303614, 16522735, 17379658, 17760987 and 7 more]; SRD5A1 [PMID 23183084, 25463305]; TGFB1 [PMID 18635743].
SMAD3 changes the state of ABCG5 [PMID 17055487]; ABCG8 [PMID 17055487]; AHR [PMID 10478797]; AR [PMID 12676605, 17021048, 17804755, 20438827]; BID [PMID 17879260, 20237495, 22615136, 23482746]; CASP3 [PMID 23482746]; CD44 [PMID 12402308, 19047049]; CDK2 [PMID 18850315]; CDKN1A [PMID 18850315]; CDKN1B [PMID 18850315]; CHRNA4 [PMID 11517245]; CHRNB2 [PMID 11517245]; CRH [PMID 20702571]; CRHR1 [PMID 20702571]; CYP17A1 [PMID 14522586]; CYP2C9 [PMID 21768169]; EDN1 [PMID 21795739]; ESR2 [PMID 19913605]; FOXO1 [PMID 21768169]; G6PC1 [PMID 21768169]; GH1 [PMID 15772906]; GNRH1 [PMID 10566683]; HMMR [PMID 16864594]; HNF4A [PMID 21768169]; HSD17B10 [PMID 25526675].
SMAD3 changes the state of IGF1 [PMID 15809018]; IGFBP1 [PMID 20085912, 26604029]; IGFBP2 [PMID 15809018]; IGFBP3 [PMID 15809018]; IL11 [PMID 20074812]; IL12A [PMID 20130130]; IL12B [PMID 20130130]; IL6 [PMID 16134523, 17000234, 22546503]; INHBA [PMID 17636213]; ITIH1; LEP [PMID 16048798]; MMP3 [PMID 16009159]; MMP7 [PMID 16009159]; NCOA1 [PMID 21768169]; NR1I2 [PMID 14613717, 16054614, 21291553]; NR1I3 [PMID 21768169]; NR3C1 [PMID 16507850, 17509631, 18060946]; ORM1 [PMID 8946472, 16901474]; ORM2 [PMID 8946472]; PCK1 [PMID 21768169]; PGR [PMID 1544902, 4375319, 7414049, 14579009, 14667981, 15189034 and 8 more]; PRL [PMID 20074812, 26604029, 32004626]; PTK2 [PMID 17879260, 21933904, 23482746]; SHBG [PMID 25349334]; TGFB1 [PMID 9215638, 9335507, 9856985, 10757800, 11739411, 16403803].
SMAD3 changes the state of TNFAIP6 [PMID 12401803]; VEGFA [PMID 16888808, 20067761, 23618901].
SMAD3 controls expression of ACTA2 [PMID 35543154]; CDKN1A [PMID 7664346, 8242752, 8343963, 8988173, 9618481, 10878024 and 22 more]; COL1A2 [PMID 11007770, 11114293, 11555647, 12446674, 12917425, 16025520 and 3 more]; FBN2 [PMID 24374174]; FN1 [PMID 24374174, 35543154]; HAS2; SERPINE1 [PMID 9606191, 10199400, 10518526, 10557285, 11018023, 11427533 and 6 more]; TNC [PMID 24374174]; TNFAIP6.
SMAD3 controls production of hyaluronic acid; progesterone.
SMAD3 has its expression controlled by AHR; EGF [PMID 24758408]; HRC [PMID 33309619]; MIR491 [PMID 25196641, 25304214]; TGFB1 [PMID 27682480, 35366062].
SMAD3 has its state changed by ABCB1 [PMID 15112361, 15580028]; AHR [PMID 31887333]; DDIT3 [PMID 38282657]; HIPK2 [PMID 28318631]; HRC [PMID 33309619]; MEG8 [PMID 38282657]; NFE2L2 [PMID 27151496, 32097614]; PPP2CA [PMID 21151953]; S100B; SHH [PMID 33070227]; SLC22A1 [PMID 15580028, 24947867]; SLCO1A2 [PMID 15580028, 24947867]; SLCO1B1 [PMID 15580028, 24947867]; SLCO1B3 [PMID 15580028, 24947867]; SLCO2A1 [PMID 15580028, 24947867]; SLCO2B1 [PMID 15580028, 24947867]; SLCO5A1 [PMID 15580028, 24947867]; TAC1; TGFB1 [PMID 9335507, 9865696, 10757800, 11100470, 11387212, 11438668 and 5 more]; TGFB2.
SMAD3 is affected by (-)-epigallocatechin 3-gallate [PMID 22079256]; 17beta-estradiol [PMID 14699072, 19167446, 20660070, 22574217, 24308608, 24758408 and 1 more]; 17beta-hydroxy-5alpha-androstan-3-one [PMID 16597033]; 2,3,7,8-tetrachlorodibenzodioxine [PMID 31887333]; 20-HETE [PMID 36368619]; 3,4-dihydroxybenzaldehyde [PMID 17597607]; 4-nonylphenol [PMID 24308608]; 6-propyl-2-thiouracil [PMID 36942326]; AM-251 [PMID 27936102]; Arsenic Trioxide [PMID 21649584, 24762191, 25196641, 25304214, 29633893, 30317545 and 1 more]; CGP 52608 [PMID 28238834]; Copper [PMID 24690739, 30911355]; Dasatinib [PMID 31652400]; Enterolactone [PMID 19167446]; Glucose [PMID 17597607, 26045780]; Glyphosate [PMID 31295307]; Honokiol [PMID 21265825, 32032644]; LY-2157299 [PMID 35122773]; Lactic Acid [PMID 30851411]; N(alpha)-methyl-L-tryptophan [PMID 31054353]; N-acetyl-L-cysteine [PMID 21131394, 29408318, 30317545, 34687772]; Nonylphenol [PMID 26407941]; PP2 [PMID 27519288]; Resveratrol [PMID 18089832, 25721869, 27345520]; S-(1,2-dichlorovinyl)-L-cysteine [PMID 33725128, 35811015].
SMAD3 is affected by SB 203580 [PMID 18253093]; Silver [PMID 28959546]; Tanshinone I [PMID 32097614]; Vitamin D metabolite [PMID 33309619]; Vitamin E [PMID 19244175]; acetaldehyde [PMID 16025520]; aconitic acid [PMID 38282657]; acteoside [PMID 17634406]; aflatoxin B1 [PMID 21641981, 22100608]; all-trans-retinoic acid [PMID 16012519, 16410076, 17098229, 17431108, 23724009, 23830798 and 1 more]; alpha-naphthoflavone [PMID 27519288]; aripiprazole [PMID 31476115]; azithromycin [PMID 36581200]; azoxystrobin [PMID 33512557]; benzene [PMID 19162166]; benzo[a]pyrene [PMID 27901495, 30157460]; benzo[a]pyrene diol epoxide I [PMID 19150397, 20018196]; benzo[e]pyrene [PMID 30157460]; benzophenone [PMID 24308608]; bisphenol A [PMID 24308608, 26407941, 27271280, 31601247, 32387340]; butan-1-ol [PMID 29432896]; butanal [PMID 26079696]; cadmium atom [PMID 29408318, 33559965, 34687772, 35301059]; cadmium dichloride [PMID 29408318]; cantharidin [PMID 31652400].
SMAD3 is affected by carbamazepine [PMID 25979313]; casticin [PMID 27862857]; celastrol [PMID 29789558]; chelator [PMID 30911355]; chlorpyrifos [PMID 32156659]; chromium(6+) [PMID 30690063]; cisplatin [PMID 19561079, 20705681, 27392435]; copper(II) sulfate [PMID 19549813]; coumestrol [PMID 19167446]; cyclosporin A [PMID 25562108, 27989131]; cytochalasin D [PMID 25756282]; deguelin [PMID 22986522]; dimethyl sulfoxide [PMID 35366062]; diminazene diaceturate [PMID 29977014]; dioxygen [PMID 27103661]; disodium selenite [PMID 18175754]; disulfiram [PMID 24690739]; doxorubicin [PMID 18606404, 29803840]; ebselen [PMID 21131394]; endosulfan [PMID 34856488, 36513242]; ethanol [PMID 23378141]; ethyl methanesulfonate [PMID 23649840]; fenofibrate [PMID 19593819]; folic acid [PMID 29380373]; formaldehyde [PMID 23649840].
SMAD3 is affected by fulvestrant [PMID 24308608, 26407941, 31601247]; galangin [PMID 25268046]; genistein [PMID 22228119, 26407941]; geraniol [PMID 27683099]; heptachlor [PMID 30719927]; hexachlorobenzene [PMID 27519288]; hydrogen peroxide [PMID 15147944, 24762191]; irinotecan [PMID 18927307]; isorhamnetin [PMID 27151496]; isovitexin 8-C-beta-glucoside [PMID 30609689]; lycopene [PMID 16886892]; melphalan [PMID 22363485]; menadione [PMID 20044591]; methapyrilene [PMID 30157460]; methylarsonous acid [PMID 19945496]; methylmercury chloride [PMID 28001369]; methylparaben [PMID 31745603]; monocrotaline [PMID 36942326]; neurokinin-1 receptor antagonist [PMID 28647476]; niclosamide [PMID 28318631, 36870549]; ochratoxin A [PMID 32617660, 35543154]; oridonin [PMID 30243739]; osthole [PMID 23603464]; ozone [PMID 31476115]; paclitaxel [PMID 20705681].
SMAD3 is affected by paracetamol [PMID 11752693, 21420995, 22230336]; paraquat [PMID 27682480, 30265375, 32462952]; perfluorohexanesulfonic acid [PMID 25812627, 37995155]; perfluorononanoic acid [PMID 25812627]; perfluorooctane-1-sulfonic acid [PMID 25812627]; perfluorooctanoic acid [PMID 25812627]; phenylarsine oxide [PMID 31652400]; phenylmercury acetate [PMID 31652400]; phloroglucinol [PMID 26054450]; picoxystrobin [PMID 33512557]; pinostrobin [PMID 37777166]; platycodin D [PMID 23603464]; potassium chromate [PMID 22079256, 22714537]; progesterone [PMID 20631399, 20660070, 20864642]; quercetin [PMID 15580028, 33070227]; quercitrin [PMID 25193878]; reactive oxygen species [PMID 25800948]; rotenone [PMID 33512557]; salvianolic acid B [PMID 33290806]; silicon dioxide [PMID 32097614]; silver(1+) nitrate [PMID 22831968]; sodium arsenite [PMID 29408318]; tamoxifen [PMID 17098229]; temozolomide [PMID 31758290]; tert-butyl hydroperoxide [PMID 27509014].
SMAD3 is affected by trans-methylferulate [PMID 30543783]; trichostatin A [PMID 28542535]; troglitazone [PMID 18253093]; valproic acid [PMID 28853863, 29154799, 29201983, 29501571]; ziram [PMID 31652400]; zoledronic acid [PMID 24714768, 28871336].
SMAD3 is in a complex with HIPK2; RORA; SMAD2 [PMID 14681455, 15356634, 16322555, 16751102, 35359452]; SMAD4 [PMID 9732876, 10220381, 10575014, 10942775, 11432852, 11752591 and 11 more].